RHEA:43540: [isocitrate dehydrogenase (NADP(+))] kinase

Enzyme classification: EC 2.7.11.5, [isocitrate dehydrogenase (NADP(+))] kinase
Equation: L-seryl-[isocitrate dehydrogenase] + ATP = O-phospho-L-seryl-[isocitrate dehydrogenase] + ADP + H(+)
Participants:
- L-seryl-[isocitrate dehydrogenase]: GENERIC:10605; reactive part L-serine residue (CHEBI:29999)
- ATP [ATP(4−)]: CHEBI:30616; formula C10H12N5O13P3, charge -4; SMILES Nc1ncnc2c1ncn2[C@@H]1O[C@H](COP(=O)([O-])OP(=O)([O-])OP(=O)([O-])[O-])[C@@H](O)[C@H]1O
- O-phospho-L-seryl-[isocitrate dehydrogenase]: GENERIC:10606; reactive part O-phospho-L-serine residue (CHEBI:83421)
- ADP [ADP(3−)]: CHEBI:456216; formula C10H12N5O10P2, charge -3; SMILES Nc1ncnc2c1ncn2[C@@H]1O[C@H](COP(=O)([O-])OP(=O)([O-])[O-])[C@@H](O)[C@H]1O
- H(+) [hydron]: CHEBI:15378; formula H, charge 1; SMILES [H+]
Reaction SMILES (left to right): *N[C@@H](CO)C(*)=O.NC1=NC=NC2=C1N=CN2[C@@H]1O[C@H](COP(=O)([O-])OP(=O)([O-])OP(=O)([O-])[O-])[C@@H](O)[C@H]1O>>*N[C@@H](COP(=O)([O-])[O-])C(*)=O.NC1=NC=NC2=C1N=CN2[C@@H]1O[C@H](COP(=O)([O-])OP(=O)([O-])[O-])[C@@H](O)[C@H]1O.[H+]
Status: approved, chemically balanced.
Gene Ontology function: GO:0008772 [isocitrate dehydrogenase (NADP+)] kinase activity
Cross-references: EcoCyc PHOSICITDEHASE-RXN; MetaCyc PHOSICITDEHASE-RXN; KEGG R04401

Enzymes curated in Swiss-Prot (122 proteins, 121 organisms):
- Acidovorax sp. (strain JS42): aceK, Isocitrate dehydrogenase kinase/phosphatase (A1WCB1; by sequence model)
- Aeromonas hydrophila subsp. hydrophila (strain ATCC 7966 / DSM 30187 / BCRC 13018 / CCUG 14551 / JCM 1027 / KCTC 2358 / NCIMB 9240 / NCTC 8049): aceK, Isocitrate dehydrogenase kinase/phosphatase (A0KMM4; by sequence model)
- Aeromonas salmonicida (strain A449): aceK, Isocitrate dehydrogenase kinase/phosphatase (A4SQ71; by sequence model)
- Albidiferax ferrireducens (strain ATCC BAA-621 / DSM 15236 / T118) (Rhodoferax ferrireducens): aceK, Isocitrate dehydrogenase kinase/phosphatase (Q21RR4; by sequence model)
- Anaeromyxobacter dehalogenans (strain 2CP-C): aceK, Isocitrate dehydrogenase kinase/phosphatase (Q2IJI0; by sequence model)
- Anaeromyxobacter sp. (strain Fw109-5): aceK, Isocitrate dehydrogenase kinase/phosphatase (A7HB82; by sequence model)
- Aromatoleum aromaticum (strain DSM 19018 / LMG 30748 / EbN1) (Azoarcus sp. (strain EbN1)): aceK, Isocitrate dehydrogenase kinase/phosphatase (Q5P801; by sequence model)
- Azoarcus olearius: aceK, Isocitrate dehydrogenase kinase/phosphatase (A1K4K7; by sequence model)
- Bordetella bronchiseptica (strain ATCC BAA-588 / NCTC 13252 / RB50) (Alcaligenes bronchisepticus): aceK, Isocitrate dehydrogenase kinase/phosphatase (Q7WDP2; by sequence model)
- Bordetella parapertussis (strain 12822 / ATCC BAA-587 / NCTC 13253): aceK, Isocitrate dehydrogenase kinase/phosphatase (Q7W2P4; by sequence model)
- Burkholderia ambifaria (strain ATCC BAA-244 / DSM 16087 / CCUG 44356 / LMG 19182 / AMMD) (Burkholderia cepacia (strain AMMD)): aceK, Isocitrate dehydrogenase kinase/phosphatase (Q0BBE2; by sequence model)
- Burkholderia ambifaria (strain MC40-6): aceK, Isocitrate dehydrogenase kinase/phosphatase (B1YNR4; by sequence model)
- Burkholderia cenocepacia (strain HI2424): aceK, Isocitrate dehydrogenase kinase/phosphatase (A0KAZ7; by sequence model)
- Burkholderia lata (strain ATCC 17760 / DSM 23089 / LMG 22485 / NCIMB 9086 / R18194 / 383): aceK, Isocitrate dehydrogenase kinase/phosphatase (Q39CF3; by sequence model)
- Burkholderia mallei (strain ATCC 23344): aceK, Isocitrate dehydrogenase kinase/phosphatase (Q62MX7; by sequence model)
- Burkholderia mallei (strain NCTC 10229): aceK, Isocitrate dehydrogenase kinase/phosphatase (A2S7Q4; by sequence model)
- Burkholderia mallei (strain NCTC 10247): aceK, Isocitrate dehydrogenase kinase/phosphatase (A3MNH1; by sequence model)
- Burkholderia mallei (strain SAVP1): aceK, Isocitrate dehydrogenase kinase/phosphatase (A1V827; by sequence model)
- Burkholderia multivorans (strain ATCC 17616 / 249): aceK, Isocitrate dehydrogenase kinase/phosphatase (A9AE52; by sequence model)
- Burkholderia orbicola (strain AU 1054): aceK, Isocitrate dehydrogenase kinase/phosphatase (Q1BT42; by sequence model)
- Burkholderia orbicola (strain MC0-3): aceK, Isocitrate dehydrogenase kinase/phosphatase (B1JZD3; by sequence model)
- Burkholderia pseudomallei (strain 1106a): aceK, Isocitrate dehydrogenase kinase/phosphatase (A3NQT1; by sequence model)
- Burkholderia pseudomallei (strain 1710b): aceK, Isocitrate dehydrogenase kinase/phosphatase (Q3JWQ8; by sequence model)
- Burkholderia pseudomallei (strain 668): aceK, Isocitrate dehydrogenase kinase/phosphatase (A3N530; by sequence model)
- Burkholderia pseudomallei (strain K96243): aceK, Isocitrate dehydrogenase kinase/phosphatase (Q63Y16; by sequence model)
- Burkholderia thailandensis (strain ATCC 700388 / DSM 13276 / CCUG 48851 / CIP 106301 / E264): aceK, Isocitrate dehydrogenase kinase/phosphatase (Q2T1P5; by sequence model)
- Burkholderia vietnamiensis (strain G4 / LMG 22486) (Burkholderia cepacia (strain R1808)): aceK, Isocitrate dehydrogenase kinase/phosphatase (A4JIA9; by sequence model)
- Citrobacter koseri (strain ATCC BAA-895 / CDC 4225-83 / SGSC4696): aceK, Isocitrate dehydrogenase kinase/phosphatase (A8ANB7; by sequence model)
- Colwellia psychrerythraea (strain 34H / ATCC BAA-681) (Vibrio psychroerythus): aceK, Isocitrate dehydrogenase kinase/phosphatase (Q487A4; by sequence model)
- Cronobacter sakazakii (strain ATCC BAA-894) (Enterobacter sakazakii): aceK, Isocitrate dehydrogenase kinase/phosphatase (A7MPD7; by sequence model)
- Cupriavidus metallidurans (strain ATCC 43123 / DSM 2839 / NBRC 102507 / CH34) (Ralstonia metallidurans): aceK, Isocitrate dehydrogenase kinase/phosphatase (Q1LS86; by sequence model)
- Cupriavidus necator (strain ATCC 17699 / DSM 428 / KCTC 22496 / NCIMB 10442 / H16 / Stanier 337) (Ralstonia eutropha): aceK, Isocitrate dehydrogenase kinase/phosphatase (Q8KLU8; by sequence model)
- Cupriavidus pinatubonensis (strain JMP 134 / LMG 1197) (Cupriavidus necator (strain JMP 134)): aceK, Isocitrate dehydrogenase kinase/phosphatase (Q477B5; by sequence model)
- Cupriavidus taiwanensis (strain DSM 17343 / BCRC 17206 / CCUG 44338 / CIP 107171 / LMG 19424 / R1) (Ralstonia taiwanensis (strain LMG 19424)): aceK, Isocitrate dehydrogenase kinase/phosphatase (B2AG85; by sequence model)
- Dechloromonas aromatica (strain RCB): aceK, Isocitrate dehydrogenase kinase/phosphatase (Q47BD0; by sequence model)
- Ectopseudomonas mendocina (strain ymp) (Pseudomonas mendocina): aceK, Isocitrate dehydrogenase kinase/phosphatase (A4XT90; by sequence model)
- Enterobacter sp. (strain 638): aceK, Isocitrate dehydrogenase kinase/phosphatase (A4W5D0; by sequence model)
- Escherichia coli (strain 55989 / EAEC): aceK, Isocitrate dehydrogenase kinase/phosphatase (B7LAV8; by sequence model)
- Escherichia coli (strain ATCC 8739 / DSM 1576 / NBRC 3972 / NCIMB 8545 / WDCM 00012 / Crooks): aceK, Isocitrate dehydrogenase kinase/phosphatase (B1IUN6; by sequence model)
- Escherichia coli (strain K12 / DH10B): aceK, Isocitrate dehydrogenase kinase/phosphatase (B1XC15; by sequence model)
- Escherichia coli (strain K12 / MC4100 / BW2952): aceK, Isocitrate dehydrogenase kinase/phosphatase (C5A0V3; by sequence model)
- Escherichia coli (strain K12): aceK, Isocitrate dehydrogenase kinase/phosphatase (P11071; by sequence model)
- Escherichia coli (strain SE11): aceK, Isocitrate dehydrogenase kinase/phosphatase (B6I5M4; by sequence model)
- Escherichia coli (strain SMS-3-5 / SECEC): aceK, Isocitrate dehydrogenase kinase/phosphatase (B1LPH3; by sequence model)
- Escherichia coli (strain UTI89 / UPEC): aceK, Isocitrate dehydrogenase kinase/phosphatase (Q1R3T1; by sequence model)
- Escherichia coli O127:H6 (strain E2348/69 / EPEC): aceK, Isocitrate dehydrogenase kinase/phosphatase (B7UPG7; by sequence model)
- Escherichia coli O139:H28 (strain E24377A / ETEC): aceK, Isocitrate dehydrogenase kinase/phosphatase (A7ZUN0; by sequence model)
- Escherichia coli O157:H7: aceK, Isocitrate dehydrogenase kinase/phosphatase (Q8X607; by sequence model)
- Escherichia coli O157:H7 (strain EC4115 / EHEC): aceK, Isocitrate dehydrogenase kinase/phosphatase (B5Z0A8; by sequence model)
- Escherichia coli O17:K52:H18 (strain UMN026 / ExPEC): aceK, Isocitrate dehydrogenase kinase/phosphatase (B7NFV2; by sequence model)
- Escherichia coli O1:K1 / APEC: aceK, Isocitrate dehydrogenase kinase/phosphatase (A1AII6; by sequence model)
- Escherichia coli O45:K1 (strain S88 / ExPEC): aceK, Isocitrate dehydrogenase kinase/phosphatase (B7MIZ8; by sequence model)
- Escherichia coli O6:H1 (strain CFT073 / ATCC 700928 / UPEC): aceK, Isocitrate dehydrogenase kinase/phosphatase (Q8FB61; by sequence model)
- Escherichia coli O6:K15:H31 (strain 536 / UPEC): aceK, Isocitrate dehydrogenase kinase/phosphatase (Q0TA53; by sequence model)
- Escherichia coli O8 (strain IAI1): aceK, Isocitrate dehydrogenase kinase/phosphatase (B7M7S1; by sequence model)
- Escherichia coli O81 (strain ED1a): aceK, Isocitrate dehydrogenase kinase/phosphatase (B7N2L5; by sequence model)
- Escherichia coli O9:H4 (strain HS): aceK, Isocitrate dehydrogenase kinase/phosphatase (A8A7B3; by sequence model)
- Escherichia fergusonii (strain ATCC 35469 / DSM 13698 / CCUG 18766 / IAM 14443 / JCM 21226 / LMG 7866 / NBRC 102419 / NCTC 12128 / CDC 0568-73): aceK, Isocitrate dehydrogenase kinase/phosphatase (B7LKA4; by sequence model)
- Idiomarina loihiensis (strain ATCC BAA-735 / DSM 15497 / L2-TR): aceK, Isocitrate dehydrogenase kinase/phosphatase (Q5QWZ3; by sequence model)
- Klebsiella pneumoniae subsp. pneumoniae (strain ATCC 700721 / MGH 78578): aceK, Isocitrate dehydrogenase kinase/phosphatase (A6TGR8; by sequence model)
- Klebsiella variicola (strain 342) (Klebsiella pneumoniae): aceK, Isocitrate dehydrogenase kinase/phosphatase (B5XYC7; by sequence model)
- Methylibium petroleiphilum (strain ATCC BAA-1232 / LMG 22953 / PM1): aceK, Isocitrate dehydrogenase kinase/phosphatase (A2SL82; by sequence model)
- Paraburkholderia phymatum (strain DSM 17167 / CIP 108236 / LMG 21445 / STM815) (Burkholderia phymatum): aceK, Isocitrate dehydrogenase kinase/phosphatase (B2JKI4; by sequence model)
- Paraburkholderia phytofirmans (strain DSM 17436 / LMG 22146 / PsJN) (Burkholderia phytofirmans): aceK, Isocitrate dehydrogenase kinase/phosphatase (B2SWU4; by sequence model)
- Paraburkholderia xenovorans (strain LB400): aceK, Isocitrate dehydrogenase kinase/phosphatase (Q146J2; by sequence model)
- Paracidovorax citrulli (strain AAC00-1) (Acidovorax citrulli): aceK, Isocitrate dehydrogenase kinase/phosphatase (A1TVC1; by sequence model)
- Pectobacterium atrosepticum (strain SCRI 1043 / ATCC BAA-672) (Erwinia carotovora subsp. atroseptica): aceK, Isocitrate dehydrogenase kinase/phosphatase (Q6D012; by sequence model)
- Pectobacterium carotovorum subsp. carotovorum (strain PC1): aceK, Isocitrate dehydrogenase kinase/phosphatase (C6DFQ3; by sequence model)
- Photobacterium profundum (strain SS9): aceK, Isocitrate dehydrogenase kinase/phosphatase (Q6LUQ1; by sequence model)
- Photorhabdus laumondii subsp. laumondii (strain DSM 15139 / CIP 105565 / TT01) (Photorhabdus luminescens subsp. laumondii): aceK, Isocitrate dehydrogenase kinase/phosphatase (Q7MZA0; by sequence model)
- Polaromonas naphthalenivorans (strain CJ2): aceK, Isocitrate dehydrogenase kinase/phosphatase (A1VJF1; by sequence model)
- Polaromonas sp. (strain JS666 / ATCC BAA-500): aceK, Isocitrate dehydrogenase kinase/phosphatase (Q124G2; by sequence model)
- Pseudoalteromonas atlantica (strain T6c / ATCC BAA-1087): aceK, Isocitrate dehydrogenase kinase/phosphatase (Q15XV2; by sequence model)
- Pseudoalteromonas translucida (strain TAC 125): aceK2, Isocitrate dehydrogenase kinase/phosphatase 2 (Q3IHD9; by sequence model); aceK1, Isocitrate dehydrogenase kinase/phosphatase 1 (Q3IKY9; by sequence model)
- Pseudomonas aeruginosa (strain ATCC 15692 / DSM 22644 / CIP 104116 / JCM 14847 / LMG 12228 / 1C / PRS 101 / PAO1): aceK, Isocitrate dehydrogenase kinase/phosphatase (Q9I3W8; by sequence model)
- Pseudomonas aeruginosa (strain LESB58): aceK, Isocitrate dehydrogenase kinase/phosphatase (B7UVK3; by sequence model)
- Pseudomonas aeruginosa (strain UCBPP-PA14): aceK, Isocitrate dehydrogenase kinase/phosphatase (Q02JM4; by sequence model)
- Pseudomonas entomophila (strain DSM 28517 / CCUG 61470 / CECT 7985 / L48): aceK, Isocitrate dehydrogenase kinase/phosphatase (Q1I6M7; by sequence model)
- Pseudomonas fluorescens (strain ATCC BAA-477 / NRRL B-23932 / Pf-5): aceK, Isocitrate dehydrogenase kinase/phosphatase (Q4KGH6; by sequence model)
- Pseudomonas fluorescens (strain Pf0-1): aceK, Isocitrate dehydrogenase kinase/phosphatase (Q3KGE4; by sequence model)
- Pseudomonas paraeruginosa (strain DSM 24068 / PA7) (Pseudomonas aeruginosa (strain PA7)): aceK, Isocitrate dehydrogenase kinase/phosphatase (A6V8H8; by sequence model)
- Pseudomonas putida (strain ATCC 47054 / DSM 6125 / CFBP 8728 / NCIMB 11950 / KT2440): aceK, Isocitrate dehydrogenase kinase/phosphatase (Q88EA1; by sequence model)
- Pseudomonas putida (strain ATCC 700007 / DSM 6899 / JCM 31910 / BCRC 17059 / LMG 24140 / F1): aceK, Isocitrate dehydrogenase kinase/phosphatase (A5W024; by sequence model)
- Pseudomonas putida (strain GB-1): aceK, Isocitrate dehydrogenase kinase/phosphatase (B0KS44; by sequence model)
- Pseudomonas putida (strain W619): aceK, Isocitrate dehydrogenase kinase/phosphatase (B1JCS1; by sequence model)
- Ralstonia nicotianae (strain ATCC BAA-1114 / GMI1000) (Ralstonia solanacearum): aceK, Isocitrate dehydrogenase kinase/phosphatase (Q8Y2Q7; by sequence model)
- Ralstonia pickettii (strain 12J): aceK, Isocitrate dehydrogenase kinase/phosphatase (B2UDV1; by sequence model)
- Rhodopseudomonas palustris (strain ATCC BAA-98 / CGA009): aceK, Isocitrate dehydrogenase kinase/phosphatase (Q6NCX0; by sequence model)
- Rhodopseudomonas palustris (strain BisB5): aceK, Isocitrate dehydrogenase kinase/phosphatase (Q13E74; by sequence model)
- Rhodopseudomonas palustris (strain HaA2): aceK, Isocitrate dehydrogenase kinase/phosphatase (Q2J2X6; by sequence model)
- Rhodopseudomonas palustris (strain TIE-1): aceK, Isocitrate dehydrogenase kinase/phosphatase (B3Q986; by sequence model)
- Salmonella agona (strain SL483): aceK, Isocitrate dehydrogenase kinase/phosphatase (B5F1J4; by sequence model)
- Salmonella choleraesuis (strain SC-B67): aceK, Isocitrate dehydrogenase kinase/phosphatase (Q57H42; by sequence model)
- Salmonella dublin (strain CT_02021853): aceK, Isocitrate dehydrogenase kinase/phosphatase (B5FQM6; by sequence model)
- Salmonella enteritidis PT4 (strain P125109): aceK, Isocitrate dehydrogenase kinase/phosphatase (B5QYG6; by sequence model)
- Salmonella gallinarum (strain 287/91 / NCTC 13346): aceK, Isocitrate dehydrogenase kinase/phosphatase (B5R7Q4; by sequence model)
- Salmonella heidelberg (strain SL476): aceK, Isocitrate dehydrogenase kinase/phosphatase (B4TDG1; by sequence model)
- Salmonella newport (strain SL254): aceK, Isocitrate dehydrogenase kinase/phosphatase (B4T1M4; by sequence model)
- Salmonella paratyphi B (strain ATCC BAA-1250 / SPB7): aceK, Isocitrate dehydrogenase kinase/phosphatase (A9N0M7; by sequence model)
- Salmonella paratyphi C (strain RKS4594): aceK, Isocitrate dehydrogenase kinase/phosphatase (C0Q489; by sequence model)
- Salmonella schwarzengrund (strain CVM19633): aceK, Isocitrate dehydrogenase kinase/phosphatase (B4TQM3; by sequence model)
- Salmonella typhi: aceK, Isocitrate dehydrogenase kinase/phosphatase (Q8Z1V8; by sequence model)
- Salmonella typhimurium (strain LT2 / SGSC1412 / ATCC 700720): aceK, Isocitrate dehydrogenase kinase/phosphatase (P51067; by sequence model)
- Serratia proteamaculans (strain 568): aceK, Isocitrate dehydrogenase kinase/phosphatase (A8GKF5; by sequence model)
- Shigella boydii serotype 18 (strain CDC 3083-94 / BS512): aceK, Isocitrate dehydrogenase kinase/phosphatase (B2TWJ8; by sequence model)
- Shigella boydii serotype 4 (strain Sb227): aceK, Isocitrate dehydrogenase kinase/phosphatase (Q31TY7; by sequence model)
- Shigella dysenteriae serotype 1 (strain Sd197): aceK, Isocitrate dehydrogenase kinase/phosphatase (Q328N5; by sequence model)
- Stutzerimonas stutzeri (strain A1501) (Pseudomonas stutzeri): aceK, Isocitrate dehydrogenase kinase/phosphatase (A4VMC4; by sequence model)
- Xanthomonas campestris pv. campestris (strain 8004): aceK, Isocitrate dehydrogenase kinase/phosphatase (Q4UPY1; by sequence model)
- Xanthomonas campestris pv. campestris (strain ATCC 33913 / DSM 3586 / NCPPB 528 / LMG 568 / P 25): aceK, Isocitrate dehydrogenase kinase/phosphatase (Q8P4D0; by sequence model)
- Xanthomonas campestris pv. campestris (strain B100): aceK, Isocitrate dehydrogenase kinase/phosphatase (B0RWU0; by sequence model)
- Xanthomonas citri pv. citri (strain 306): aceK, Isocitrate dehydrogenase kinase/phosphatase (Q8PFZ0; by sequence model)
- Xanthomonas euvesicatoria pv. vesicatoria (strain 85-10) (Xanthomonas campestris pv. vesicatoria): aceK, Isocitrate dehydrogenase kinase/phosphatase (Q3BNH4; by sequence model)
- Yersinia enterocolitica serotype O:8 / biotype 1B (strain NCTC 13174 / 8081): aceK, Isocitrate dehydrogenase kinase/phosphatase (A1JRX0; by sequence model)
- Yersinia pestis: aceK, Isocitrate dehydrogenase kinase/phosphatase (Q8ZAR7; by sequence model)
- Yersinia pestis (strain Pestoides F): aceK, Isocitrate dehydrogenase kinase/phosphatase (A4TH34; by sequence model)
- Yersinia pestis bv. Antiqua (strain Angola): aceK, Isocitrate dehydrogenase kinase/phosphatase (A9R541; by sequence model)
- Yersinia pestis bv. Antiqua (strain Antiqua): aceK, Isocitrate dehydrogenase kinase/phosphatase (Q1CC34; by sequence model)
- Yersinia pestis bv. Antiqua (strain Nepal516): aceK, Isocitrate dehydrogenase kinase/phosphatase (Q1CNT1; by sequence model)
- Yersinia pseudotuberculosis serotype I (strain IP32953): aceK, Isocitrate dehydrogenase kinase/phosphatase (Q664W4; by sequence model)
- Yersinia pseudotuberculosis serotype O:1b (strain IP 31758): aceK, Isocitrate dehydrogenase kinase/phosphatase (A7FDG2; by sequence model)

Literature: PMID:8702587, PMID:11290745, PMID:20505668, PMID:11258918
